Copa: innate immunity interactions
Curated in InnateDB. Organism: Mus musculus.

- Eed physically associates with Copa (physical association). coimmunoprecipitation, stem cell, embryo, PMID 24457600